Molecular Mechanism of Induction of Bone Growth by the C-Type Natriuretic Peptide
Molecular Mechanism of Induction of Bone Growth by the C-Type Natriuretic Peptide. Estera Rintz, et al. Int J Mol Sci. 2022 Jun;23(11):5916. PMC9180634, F1

Signaling pathways activated or inhibited by CNP in the bone growth plate region. The cellular effects of CNP action are mediated through the NPR-B receptor, stimulating intracellular molecule cGMP production, which further results in the protein kinase G (PKG) activation. PGK activation by CNP results in the MAPK signaling pathway, which results in chondrocyte proliferation and differentiation. NPR-C receptor degrades CNP; additionally, Gi protein of the receptor modulates the level of ERK1/2 inside the cell. ?- it is not confirmed if CREB is activated by PKG.

Possible Homo sapiens genes, matched automatically to the figure's text: STAT1, FGFR3, GRB2, CNP, SOX9, PGC, CCND1
